# MDM35-UPS1 (Mitochondrial distribution and morphology protein 35, O60200, Q05776), Saccharomyces cerevisiae S288c

Lipid metabolism enzyme curated in SwissLipids (SLC:000000007). Curated reactions: 1.

1. 1 1,2-diacyl-sn-glycero-3-phosphate => 1 1,2-diacyl-sn-glycero-3-phosphate (RHEA:36436)